Biosynthesis of amicoumacins D, amicoumacins E, lipoamides D, lipoamides E and 1 more in Bacillus  subtilis  fmb60 (part 3 of 10)

Organism: Bacillus  subtilis  fmb60 (NCBI taxon 1423)
Biosynthetic class: NRPS, Type I; PKS, Type I
Locus: LYMC01000002.1. Evidence linking the locus to the compound: Heterologous expression [doi:10.3390/molecules26071892, PMID 33810551]
Annotation: completeness complete, quality high, entry pending.

The predicted BGCs had seq. similarity with the BGC of B. subtilis subsp. inaquosorum KCTC 13,429 (91%) and the biosynthetic genes of xenocoumcin (28%). GenBank = OEI73253.1 - OEI73267.1

Compounds
- amicoumacins D: C21H28N2O7, 420.1900 Da; SMILES O=C1OC(C(CC(C)C)NC(C(C(C(CC2)NC2=O)O)O)=O)CC3=C1C(O)=CC=C3; structure evidence: NMR [doi:10.3390/molecules26071892]
- amicoumacins E: C26H34N2O9, 518.2300 Da; SMILES O=C1OC(C(CC(C)C)NC(C(C(C2NC(C)C(OC(C)=O)(C)C23)OC3=O)O)=O)CC4=C1C(O)=CC=C4; structure evidence: NMR [doi:10.3390/molecules26071892]
- lipoamides D: C17H32N2O4, 328.2400 Da; SMILES OC(C(CC(N)=O)NC(CCCCCCCCC(C)CC)=O)=O; structure evidence: NMR [doi:10.3390/molecules26071892]
- lipoamides E: C16H30N2O4, 314.2200 Da; SMILES OC(C(CC(N)=O)NC(CCCCCCCC(C)CC)=O)=O; structure evidence: NMR [doi:10.3390/molecules26071892]
- lipoamides F: C18H34N2O4, 342.2500 Da; SMILES OC(C(CC(N)=O)NC(CCCCCCCCCC(C)CC)=O)=O; structure evidence: NMR [doi:10.3390/molecules26071892]

- BG616_04195 (OEI73447.1): transcriptional repressor. predicted role: regulatory
- BG616_04200 (OEI73448.1): hypothetical protein
- BG616_04205 (OEI73449.1): hypothetical protein
- BG616_04305 (OEI73450.1): transcription antiterminator
- BG616_04310 (OEI73451.1): hypothetical protein. predicted role: biosynthetic; domain order PKS_AT
- BG616_04315 (OEI73452.1): hypothetical protein. predicted role: transport
- BG616_04320 (OEI73453.1): ubiquinone biosynthesis methyltransferase UbiE. predicted role: biosynthetic, additional; domain order oMT
- BG616_04325 (OEI73454.1): hypothetical protein. predicted role: biosynthetic, additional
- BG616_04330 (OEI73455.1): [acyl-carrier-protein] S-malonyltransferase. predicted role: biosynthetic; domain order PKS_AT
- BG616_04335 (OEI73456.1): poly(3-hydroxyalkanoate) depolymerase. predicted role: biosynthetic, additional; domain order PP-binding
- BG616_04340 (OEI73457.1): polyketide biosynthesis protein. predicted role: biosynthetic, additional
- BG616_04345 (OEI73458.1): alpha/beta hydrolase. predicted role: biosynthetic, additional; domains PF00561, Abhydrolase_6
- BG616_04350 (OEI73459.1): hypothetical protein. predicted role: biosynthetic; domain order PP-binding
- BG616_04355 (OEI73460.1): hypothetical protein. predicted role: biosynthetic; domain order PKS_KS(Trans-AT-KS) - Trans-AT_docking - cMT - PKS_PP - PKS_KS(Trans-AT-KS) - Trans-AT_docking - PKS_KR - PP-binding - PKS_KS(Trans-AT-KS) - Trans-AT_docking - ACP_beta - PKS_KS(Trans-AT-KS) - Trans-AT_docking - ACP_beta - ACP_beta
- BG616_04360 (OEI73461.1): hypothetical protein. predicted role: biosynthetic; domain order PKS_KS(Trans-AT-KS) - Trans-AT_docking - PKS_DH2
- BG616_04365 (OEI73462.1): hypothetical protein. predicted role: biosynthetic; domain order PP-binding - PKS_PP - PKS_KS(Trans-AT-KS) - Trans-AT_docking - PKS_DH2 - PKS_KR - PKS_PP - PKS_KS(Trans-AT-KS) - Trans-AT_docking - PKS_DH2 - PKS_KR - cMT - PKS_PP - PKS_KS(Trans-AT-KS) - Trans-AT_docking - PKS_DH2 - PKS_KR
- BG616_04370 (OEI73463.1): hypothetical protein. predicted role: biosynthetic; domain order PP-binding - PKS_PP - PKS_KS(Trans-AT-KS) - Trans-AT_docking - PKS_KR - cMT - ACP_beta - PKS_KS(Trans-AT-KS) - Trans-AT_docking - PKS_DH2 - PKS_KR - PP-binding - PKS_KS(Trans-AT-KS) - Trans-AT_docking - PKS_KR - PP-binding - PKS_KS(Trans-AT-KS)
- BG616_04375 (OEI73464.1): hypothetical protein. predicted role: biosynthetic; domain order PKS_DH2 - PP-binding - PKS_KS(Trans-AT-KS) - Trans-AT_docking
- BG616_04380 (OEI73465.1): hypothetical protein. domain order PKS_DH2
- BG616_04385 (OEI73466.1): hypothetical protein. predicted role: biosynthetic; domain order cMT - PKS_PP - PKS_KS(Trans-AT-KS) - Trans-AT_docking - PKS_KR - PP-binding - PKS_KS(Trans-AT-KS) - Trans-AT_docking - ACP_beta - ACP_beta
- BG616_04390 (OEI73467.1): polyketide beta-ketoacyl:ACP synthase. predicted role: biosynthetic; domain order PKS_KS(Enediyne-KS)
- BG616_04395 (OEI73468.1): 3-hydroxy-3-methylglutaryl-ACP synthase. predicted role: biosynthetic; domains Chal_sti_synt_N
- BG616_04400 (OEI73469.1): enoyl-CoA hydratase. predicted role: biosynthetic, additional; domain order ECH
- BG616_04405 (OEI73470.1): enoyl-CoA hydratase. predicted role: biosynthetic, additional; domain order ECH
- BG616_04410 (OEI73471.1): hypothetical protein. predicted role: biosynthetic, additional; domain order ECH - Thioesterase
- BG616_04415 (OEI73472.1): hypothetical protein
- BG616_04420 (OEI73473.1): glycosyl transferase. predicted role: biosynthetic, additional; domains MGT
- BG616_04425 (OEI73474.1): hypothetical protein
- BG616_04430 (OEI73475.1): hypothetical protein
- BG616_04435 (OEI73476.1): MATE family efflux transporter. predicted role: transport
- BG616_04440 (OEI73477.1): methyltransferase type 11. predicted role: biosynthetic, additional
- BG616_04445 (OEI73478.1): sporulation protein
- BG616_04450 (OEI73479.1): hypothetical protein
- BG616_04455 (OEI76595.1): spore coat protein F
- BG616_04460 (OEI73480.1): peptidase E
- BG616_04465 (OEI73481.1): phosphomethylpyrimidine synthase ThiC
- BG616_04470 (OEI73482.1): dehydrogenase. predicted role: biosynthetic, additional
- BG616_04475 (OEI73483.1): transcriptional regulator
- BG616_04480 (OEI73484.1): catalase
- BG616_04485 (OEI73485.1): sulfonate ABC transporter ATP-binding protein. predicted role: transport
- BG616_04490 (OEI73486.1): sulfonate ABC transporter substrate-binding protein
- BG616_04495 (OEI76596.1): ABC transporter permease. predicted role: transport
- BG616_04500 (OEI73487.1): alkanesulfonate monooxygenase, FMNH(2)-dependent. predicted role: biosynthetic, additional
- BG616_04505 (OEI76597.1): hypothetical protein
- BG616_04510 (OEI73488.1): 30S ribosomal protein S14
- BG616_04515 (OEI73489.1): hypothetical protein
- BG616_04520 (OEI76598.1): transcriptional regulator
- BG616_04530 (OEI73490.1): hypothetical protein
- BG616_04535 (OEI73491.1): tRNA epoxyqueuosine(34) reductase QueG
- BG616_04540 (OEI73492.1): hypothetical protein
- BG616_04545 (OEI73493.1): tRNA (uridine(34)/cytosine(34)/5- carboxymethylaminomethyluridine(34)-2'-O)- methyltransferase TrmL
- BG616_04550 (OEI73494.1): hypothetical protein
- BG616_04555 (OEI73495.1): hypothetical protein
- BG616_04560 (OEI73496.1): hypothetical protein
- BG616_04565 (OEI73497.1): protein prkA
- BG616_04570 (OEI73498.1): sporulation protein YhbH
- BG616_04575 (OEI73499.1): hypothetical protein
- BG616_04580 (OEI73500.1): MarR family transcriptional regulator. predicted role: regulatory
- BG616_04585 (OEI73501.1): transporter. predicted role: transport
- BG616_04590 (OEI73502.1): MFS transporter. predicted role: transport
- BG616_04595 (OEI73503.1): hypothetical protein
- BG616_04600 (OEI73504.1): hypothetical protein
- BG616_04605 (OEI73505.1): hypothetical protein
- BG616_04610 (OEI73506.1): GntR family transcriptional regulator. predicted role: regulatory
- BG616_04615 (OEI73507.1): spermidine/putrescine ABC transporter ATP-binding protein. predicted role: transport
- BG616_04620 (OEI73508.1): bacitracin ABC transporter ATP-binding protein. predicted role: transport
- BG616_04625 (OEI73509.1): hypothetical protein
- BG616_04630 (OEI73510.1): cold-shock protein. predicted role: regulatory
- BG616_04635 (OEI73511.1): hypothetical protein
- BG616_04640 (OEI73512.1): hypothetical protein. predicted role: biosynthetic, additional
- BG616_04645 (OEI73513.1): sodium:dicarboxylate symporter. predicted role: transport
- BG616_04650 (OEI73514.1): hypothetical protein
- BG616_04655 (OEI73515.1): hypothetical protein
- BG616_04660 (OEI73516.1): PadR family transcriptional regulator
- BG616_04665 (OEI73517.1): hypothetical protein
- BG616_04670 (OEI73518.1): lipoprotein YhcN
- BG616_04675 (OEI73519.1): hypothetical protein
- BG616_04680 (OEI73520.1): spore gernimation protein GerQ
- BG616_04685 (OEI73521.1): endonuclease. predicted role: biosynthetic, additional
- BG616_04690 (OEI73522.1): class D sortase
- BG616_04695 (OEI73523.1): RNA pseudouridine synthase. predicted role: biosynthetic, additional
- BG616_04700 (OEI73524.1): hypothetical protein
- BG616_04705: CBS domain-containing protein
- BG616_04710 (OEI73525.1): hypothetical protein. predicted role: biosynthetic, additional
- BG616_04715 (OEI73526.1): carbon-nitrogen hydrolase. predicted role: biosynthetic, additional
- BG616_04720 (OEI73527.1): aminotransferase. predicted role: biosynthetic, additional; domain order Aminotran_3
- BG616_04725 (OEI73528.1): glycerol-3-phosphate responsive antiterminator GlpP
- BG616_04730 (OEI73529.1): aquaporin
- BG616_04735 (OEI73530.1): glycerol kinase. predicted role: biosynthetic, additional
- BG616_04740 (OEI73531.1): glycerol-3-phosphate dehydrogenase. predicted role: biosynthetic, additional; domains DAO
- BG616_04745 (OEI73532.1): phosphoglucomutase
- BG616_04750 (OEI73533.1): histidine kinase. predicted role: regulatory
- BG616_04755 (OEI73534.1): DNA-binding response regulator. predicted role: regulatory
- BG616_04760 (OEI73535.1): FMN-dependent NADH-azoreductase
- BG616_04765 (OEI73536.1): hypothetical protein
- BG616_04770 (OEI73537.1): hypothetical protein
- BG616_04775 (OEI73538.1): peptidoglycan endopeptidase
- BG616_04780 (OEI73539.1): Rrf2 family transcriptional regulator
- BG616_04785 (OEI73540.1): hypothetical protein
- BG616_04790 (OEI73541.1): stage V sporulation protein R
- BG616_04795 (OEI73542.1): alkaline phosphatase
- BG616_04800 (OEI73543.1): D-gamma-glutamyl-meso-diaminopimelic acid endopeptidase
- BG616_04805: LysR family transcriptional regulator. predicted role: regulatory
- BG616_04810 (OEI73544.1): citrate synthase/methylcitrate synthase
- BG616_04815 (OEI73545.1): NAD(P)-dependent oxidoreductase. predicted role: biosynthetic, additional; domain order PKS_KR
- BG616_04820 (OEI73546.1): amino acid permease. predicted role: biosynthetic, additional
- BG616_04825 (OEI73547.1): hypothetical protein
- BG616_04830 (OEI73548.1): GntR family transcriptional regulator. predicted role: biosynthetic, additional; domain order Aminotran_1_2
- BG616_04835 (OEI73549.1): GNAT family N-acetyltransferase
- BG616_04840 (OEI73550.1): anti-sigma factor
- BG616_04845 (OEI73551.1): anti-sigma factor
- BG616_04850 (OEI73552.1): RNA polymerase subunit sigma. predicted role: regulatory
- BG616_04855 (OEI73553.1): general stress protein. predicted role: biosynthetic, additional
- BG616_04860 (OEI73554.1): acyl-phosphate glycerol 3-phosphate acyltransferase. predicted role: biosynthetic, additional
- BG616_04865 (OEI73555.1): hypothetical protein. predicted role: other
- BG616_04870 (OEI76599.1): MerR family transcriptional regulator. predicted role: regulatory
- BG616_04875 (OEI73556.1): aspartate aminotransferase. predicted role: biosynthetic, additional; domain order Aminotran_1_2
- BG616_04880 (OEI73557.1): hypothetical protein. predicted role: other
- BG616_04885 (OEI73558.1): camphor resistance protein CrcB
- BG616_04890 (OEI73559.1): chromosome condensation protein CrcB
- BG616_04895 (OEI73560.1): glycerophosphodiester phosphodiesterase
- BG616_04900 (OEI73561.1): hypothetical protein
- BG616_04905 (OEI73562.1): mechanosensitive ion channel protein
- BG616_04910 (OEI73563.1): NAD-dependent protein deacylase
- BG616_04915 (OEI73564.1): polysaccharide deacetylase. predicted role: biosynthetic, additional
- BG616_04920 (OEI73565.1): D-amino-acid transaminase. domain order Aminotran_4
- BG616_04925 (OEI73566.1): Na+/H+ antiporter NhaC
- BG616_04930 (OEI73567.1): stress protein
- BG616_04935 (OEI73568.1): hypothetical protein
- BG616_04940 (OEI73569.1): multidrug ABC transporter permease/ATP-binding protein. predicted role: transport
- BG616_04945 (OEI73570.1): multidrug ABC transporter permease. predicted role: transport
- BG616_04950 (OEI73571.1): hypothetical protein
- BG616_04955 (OEI73572.1): spore protein
- BG616_04960 (OEI73573.1): hypothetical protein
- BG616_04965 (OEI73574.1): endospore coat-associated protein
- BG616_04970 (OEI73575.1): endospore coat-associated protein
- BG616_04975 (OEI73576.1): hypothetical protein
- BG616_04980 (OEI73577.1): hypothetical protein
- BG616_04985 (OEI73578.1): hypothetical protein
- BG616_04990 (OEI73579.1): stress response protein YhaX. predicted role: biosynthetic, additional
- BG616_04995 (OEI73580.1): coproporphyrinogen III oxidase. predicted role: biosynthetic, additional; domains PF04055
- BG616_05000 (OEI73581.1): potassium transporter. predicted role: transport
- BG616_05005 (OEI73582.1): potassium:proton antiporter
- BG616_05010 (OEI73583.1): hypothetical protein
- BG616_05015 (OEI73584.1): enoyl-CoA hydratase. predicted role: biosynthetic, additional; domain order ECH
- BG616_05020 (OEI73585.1): hypothetical protein
- BG616_05025 (OEI73586.1): sodium ABC transporter ATP-binding protein. predicted role: transport
- BG616_05030 (OEI73587.1): hypothetical protein
- BG616_05035 (OEI73588.1): metallophosphoesterase. predicted role: biosynthetic, additional; domains Metallophos_2
- BG616_05040 (OEI73589.1): hypothetical protein
- BG616_05045 (OEI73590.1): 3'-5' exoribonuclease YhaM
- BG616_05050 (OEI73591.1): sporulation protein
- prsA (BG616_05055, OEI73592.1): peptidylprolyl isomerase
- BG616_05060 (OEI73593.1): sporulation protein YjcZ
- BG616_05065 (OEI73594.1): hypothetical protein
- BG616_05070 (OEI73595.1): hypothetical protein
- BG616_05075 (OEI73596.1): transcriptional regulator Hpr
- BG616_05080 (OEI76600.1): hypothetical protein
- BG616_05085 (OEI73597.1): hypothetical protein
- BG616_05090 (OEI73598.1): tryptophan transporter
- BG616_05095 (OEI73599.1): phosphoserine transaminase. predicted role: biosynthetic, additional; domain order Aminotran_5
- BG616_05100 (OEI73600.1): protein hit
- BG616_05105 (OEI73601.1): ABC transporter ATP-binding protein. predicted role: transport
- BG616_05110 (OEI73602.1): exoprotein ABC transporter permease EscB
- BG616_05115 (OEI73603.1): ABC transporter-associated protein EcsC
- BG616_05120 (OEI73604.1): peptidase M20. predicted role: biosynthetic, additional
- BG616_05125 (OEI73605.1): hypothetical protein
- BG616_05130 (OEI73606.1): hypothetical protein
- BG616_05135 (OEI73607.1): Heme-degrading monooxygenase HmoB
- BG616_05140 (OEI73608.1): penicillin-binding protein
- BG616_05145 (OEI73609.1): uroporphyrinogen decarboxylase
- BG616_05150 (OEI73610.1): ferrochelatase
- BG616_05155 (OEI73611.1): protoporphyrinogen oxidase
- BG616_05160 (OEI73612.1): TetR family transcriptional regulator. predicted role: regulatory
- BG616_05165 (OEI73613.1): hypothetical protein
- BG616_05170 (OEI73614.1): 3-oxoacyl-ACP synthase. predicted role: biosynthetic, additional; domains fabH
- BG616_05175 (OEI73615.1): hypothetical protein
- BG616_05180 (OEI73616.1): hypothetical protein
- BG616_05185 (OEI73617.1): peptidase M42. predicted role: biosynthetic, additional; domains Peptidase_M42
- BG616_05190 (OEI73618.1): hypothetical protein
- BG616_05195 (OEI73619.1): glutamate:protein symporter. predicted role: transport
- BG616_05200 (OEI76601.1): YhfH family protein
- BG616_05205 (OEI73620.1): hypothetical protein
- BG616_05210 (OEI73621.1): lipoate--protein ligase
- BG616_05215 (OEI73622.1): sugar epimerase. predicted role: other
- BG616_05220 (OEI73623.1): long-chain fatty acid--CoA ligase. predicted role: biosynthetic, additional; domain order AMP-binding
- BG616_05225 (OEI73624.1): hypothetical protein
- BG616_05230 (OEI73625.1): peptidase M48
- BG616_05235 (OEI73626.1): peptidase S8. predicted role: biosynthetic, additional; domains Peptidase_S8
- BG616_05240 (OEI73627.1): GNAT family N-acetyltransferase
- BG616_05245 (OEI73628.1): quinone oxidoreductase. predicted role: biosynthetic, additional; domain order PKS_ER
- BG616_05250 (OEI73629.1): iron-dicitrate ABC transporter substrate-binding protein. predicted role: transport
- BG616_05255 (OEI73630.1): phosphatase. predicted role: biosynthetic, additional
- BG616_05260 (OEI73631.1): acetyl-CoA acetyltransferase. predicted role: biosynthetic, additional
- BG616_05265 (OEI73632.1): acyl-CoA synthetase. predicted role: biosynthetic, additional; domain order AMP-binding
- BG616_05270 (OEI73633.1): biotin biosynthesis protein BioY
- BG616_05275 (OEI73634.1): chemotaxis protein. predicted role: other
- BG616_05280 (OEI73635.1): (2Fe-2S)-binding protein. predicted role: biosynthetic, additional; domains DAO
- BG616_05285 (OEI73636.1): NAD(P)-dependent oxidoreductase. predicted role: biosynthetic, additional; domain order PKS_KR
- BG616_05290 (OEI73637.1): hypothetical protein
- BG616_05295 (OEI73638.1): competence protein
- BG616_05300 (OEI73639.1): NAD(P)-dependent oxidoreductase. predicted role: biosynthetic, additional
- BG616_05305 (OEI73640.1): hypothetical protein
- BG616_05310 (OEI73641.1): sodium:solute symporter
- BG616_05315 (OEI73642.1): hypothetical protein
- BG616_05320 (OEI73643.1): hypothetical protein
- BG616_05325 (OEI73644.1): hypothetical protein
- BG616_05330 (OEI73645.1): signal peptidase I
- BG616_05335 (OEI76602.1): hypothetical protein. predicted role: biosynthetic, additional
- BG616_05340 (OEI73646.1): transcriptional regulator. predicted role: regulatory
- BG616_05345 (OEI73647.1): hypothetical protein
- BG616_05350 (OEI73648.1): hypothetical protein
- BG616_05355 (OEI73649.1): MFS transporter. predicted role: transport
- BG616_05360 (OEI73650.1): hypothetical protein. predicted role: transport
- BG616_05365 (OEI73651.1): four-helix bundle copper-binding protein
- BG616_05370 (OEI73652.1): rubrerythrin family protein
- BG616_05375 (OEI73653.1): helicase-exonuclease AddAB subunit AddB
- BG616_05380 (OEI73654.1): helicase-exonuclease AddAB subunit AddA
- BG616_05385 (OEI73655.1): exonuclease sbcCD subunit D. predicted role: biosynthetic, additional; domains Metallophos_2
- BG616_05390 (OEI73656.1): nuclease SbcCD subunit C. predicted role: other
- BG616_05395 (OEI73657.1): hypothetical protein
- BG616_05400 (OEI73658.1): hypothetical protein
- BG616_05405 (OEI73659.1): spore gernimation protein GerPE
- BG616_05410 (OEI73660.1): spore gernimation protein GerPD
- BG616_05415 (OEI73661.1): spore gernimation protein GerPC
- BG616_05420 (OEI73662.1): spore gernimation protein GerPB
- BG616_05425 (OEI73663.1): spore gernimation protein GerPA
- BG616_05430: hypothetical protein
- BG616_05435 (OEI73664.1): Spo0E family sporulation regulatory protein-aspartic acid phosphatase
- BG616_05440 (OEI73665.1): spore coat protein
- BG616_05445 (OEI73666.1): hypothetical protein
- BG616_05450 (OEI73667.1): hypothetical protein
- BG616_05455 (OEI73668.1): peptidase S8. predicted role: biosynthetic, additional; domains Peptidase_S8
- BG616_05460 (OEI73669.1): hypothetical protein
- BG616_05465 (OEI73670.1): asparagine synthase (glutamine-hydrolyzing). predicted role: biosynthetic, additional; domains GATase_7, Asn_synthase
- BG616_05470 (OEI73671.1): phytoene synthase. predicted role: biosynthetic; domains phytoene_synt
- BG616_05475 (OEI73672.1): MATE family efflux transporter. predicted role: transport
- BG616_05480 (OEI73673.1): AraC family transcriptional regulator. predicted role: regulatory
- BG616_05485 (OEI73674.1): transcriptional regulator. predicted role: regulatory
- BG616_05490 (OEI73675.1): oxidoreductase. predicted role: biosynthetic, additional
- BG616_05495 (OEI76603.1): damage-inducible protein DinB. predicted role: other
- BG616_05500 (OEI73676.1): amino acid transporter. predicted role: transport
- BG616_05505 (OEI73677.1): GntR family transcriptional regulator. predicted role: biosynthetic, additional; domain order Aminotran_1_2
- BG616_05510 (OEI73678.1): hypothetical protein. predicted role: other
- BG616_05515 (OEI73679.1): alpha/beta hydrolase. predicted role: biosynthetic, additional; domain order Thioesterase
- BG616_05520 (OEI73680.1): adenylyl-sulfate kinase
- BG616_05525 (OEI73681.1): sulfate adenylyltransferase
- BG616_05530 (OEI76604.1): phosphoadenosine phosphosulfate reductase
- BG616_05535 (OEI73682.1): 2-phosphosulfolactate phosphatase
- BG616_05540 (OEI73683.1): phosphosulfolactate synthase
- BG616_05545 (OEI73684.1): hypothetical protein
- BG616_05550 (OEI73685.1): isomerase. predicted role: biosynthetic, additional
- BG616_05555 (OEI73686.1): MFS transporter. predicted role: transport
- BG616_05560 (OEI73687.1): GNAT family N-acetyltransferase
- BG616_05565 (OEI73688.1): GNAT family N-acetyltransferase
- BG616_05570 (OEI73689.1): bifunctional homocysteine S-methyltransferase/methylenetetrahydrofolate reductase
- BG616_05575 (OEI73690.1): YajQ family cyclic di-GMP-binding protein
- BG616_05580 (OEI73691.1): hypothetical protein
- BG616_05585 (OEI73692.1): hypothetical protein
- BG616_05590 (OEI73693.1): hypothetical protein
- BG616_05595 (OEI73694.1): hypothetical protein
- BG616_05600 (OEI73695.1): DNA-binding protein
- BG616_05605 (OEI73696.1): hypothetical protein
- BG616_05610 (OEI73697.1): DUF3784 domain-containing protein
- BG616_05615 (OEI73698.1): peptidase M4
- BG616_05620 (OEI73699.1): fatty acid-binding protein DegV
- BG616_05625 (OEI73700.1): hypothetical protein
- BG616_05630 (OEI73701.1): proteinase inhibitor
- BG616_05635 (OEI73702.1): hypothetical protein
- BG616_05640 (OEI73703.1): hypothetical protein
- BG616_05645 (OEI73704.1): phosphatase. predicted role: biosynthetic, additional
- BG616_05650 (OEI73705.1): esterase. predicted role: biosynthetic, additional; domains Peptidase_S9
- BG616_05655 (OEI73706.1): DNA methyltransferase
- BG616_05660 (OEI73707.1): proteolipid membrane potential modulator
- BG616_05665 (OEI73708.1): FAD-binding protein. predicted role: biosynthetic, additional
- BG616_05670 (OEI73709.1): MFS transporter
- BG616_05675 (OEI73710.1): N-acetyl-gamma-glutamyl-phosphate reductase. predicted role: biosynthetic, additional
- BG616_05680 (OEI73711.1): bifunctional ornithine acetyltransferase/N-acetylglutamate synthase. predicted role: biosynthetic, additional
- BG616_05685 (OEI73712.1): acetylglutamate kinase. predicted role: biosynthetic, additional
- argD (BG616_05690, OEI73713.1): acetylornithine transaminase. predicted role: biosynthetic, additional; domain order Aminotran_3
- BG616_05695 (OEI73714.1): carbamoyl phosphate synthase small subunit. predicted role: biosynthetic, additional
- BG616_05700 (OEI73715.1): carbamoyl phosphate synthase large subunit. predicted role: biosynthetic, additional; domains ATP-grasp, ATP-grasp_3, Dala_Dala_lig_C
- BG616_05705 (OEI73716.1): ornithine carbamoyltransferase. predicted role: biosynthetic, additional
- BG616_05710 (OEI76605.1): YjzC family protein
- BG616_05715 (OEI73717.1): hypothetical protein
- BG616_05720 (OEI73718.1): hypothetical protein
- BG616_05725 (OEI73719.1): hypothetical protein
- BG616_05730 (OEI73720.1): BMP family ABC transporter substrate-binding protein
- BG616_05735 (OEI73721.1): competence protein ComG
- BG616_05740 (OEI73722.1): hypothetical protein
- BG616_05745 (OEI73723.1): 3-oxoacyl-ACP synthase. predicted role: biosynthetic, additional; domains fabH
- BG616_05750 (OEI73724.1): beta-ketoacyl-[acyl-carrier-protein] synthase II. predicted role: biosynthetic, additional; domain order PKS_KS(Iterative-KS)
- BG616_05755 (OEI73725.1): hypothetical protein
- BG616_05760 (OEI73726.1): peptide ABC transporter ATP-binding protein. predicted role: transport
- BG616_05765 (OEI73727.1): dipeptide/oligopeptide/nickel ABC transporter ATP-binding protein. predicted role: transport
- BG616_05770 (OEI73728.1): peptide-binding protein. predicted role: transport
- BG616_05775 (OEI73729.1): diguanylate cyclase. predicted role: transport
- BG616_05780 (OEI73730.1): peptide ABC transporter permease. predicted role: transport
- BG616_05785 (OEI73731.1): hypothetical protein
- BG616_05790 (OEI76606.1): tryptophan--tRNA ligase
- BG616_05795 (OEI73732.1): ABC transporter substrate-binding protein. predicted role: transport
- BG616_05800 (OEI73733.1): peptide ABC transporter permease. predicted role: transport
- BG616_05805 (OEI73734.1): diguanylate cyclase. predicted role: transport
- BG616_05810: peptide ABC transporter ATP-binding protein. predicted role: transport
- BG616_05815 (OEI73735.1): peptide ABC transporter ATP-binding protein. predicted role: transport
- BG616_05820 (OEI73736.1): MFS transporter. predicted role: transport
- BG616_05825 (OEI73737.1): GNAT family N-acetyltransferase
- BG616_05830 (OEI73738.1): transcriptional regulator Spx
- BG616_05835 (OEI73739.1): hypothetical protein
- BG616_05840 (OEI73740.1): adaptor protein MecA
- BG616_05845 (OEI73741.1): competence protein CoiA
- BG616_05850: oligoendopeptidase F
- BG616_05855 (OEI73742.1): hypothetical protein
- BG616_05860 (OEI76607.1): hypothetical protein
- BG616_05865 (OEI73743.1): dithiol-disulfide isomerase
- BG616_05870 (OEI73744.1): thiol management oxidoreductase
- BG616_05875 (OEI73745.1): lytic transglycosylase
- BG616_05880 (OEI73746.1): CYTH domain-containing protein
- BG616_05885 (OEI73747.1): hypothetical protein
- BG616_05890 (OEI73748.1): GTP pyrophosphokinase
- BG616_05895 (OEI73749.1): NAD kinase
- BG616_05900 (OEI73750.1): RNA pseudouridine synthase. predicted role: biosynthetic, additional
- BG616_05905 (OEI73751.1): hypothetical protein
- BG616_05910 (OEI73752.1): sodium:proton antiporter. predicted role: transport
- BG616_05915 (OEI73753.1): thiaminase II
- BG616_05920 (OEI73754.1): thiamine phosphate synthase. predicted role: biosynthetic, additional
- BG616_05925 (OEI73755.1): glycine oxidase ThiO. predicted role: biosynthetic, additional; domains DAO
- BG616_05930 (OEI73756.1): thiamine biosynthesis protein ThiS
- BG616_05935 (OEI73757.1): thiazole synthase
- BG616_05940 (OEI73758.1): thiamine biosynthesis protein MoeB. predicted role: biosynthetic, additional; domains ThiF
- BG616_05945 (OEI73759.1): bifunctional hydroxymethylpyrimidine kinase/phosphomethylpyrimidine kinase
- BG616_05950 (OEI73760.1): enoyl-[acyl-carrier-protein] reductase. predicted role: biosynthetic, additional; domains adh_short_C2
- BG616_05955 (OEI73761.1): spore coat protein
- BG616_05960 (OEI73762.1): spore coat protein
- BG616_05965 (OEI73763.1): spore coat protein
- BG616_05970 (OEI73764.1): spore coat protein
- BG616_05975 (OEI73765.1): spore coat protein
- BG616_05980 (OEI73766.1): spore coat protein
- BG616_05985 (OEI73767.1): sporulation protein
- BG616_05990 (OEI73768.1): hypothetical protein
- BG616_05995 (OEI73769.1): hypothetical protein
- BG616_06000 (OEI73770.1): sporulation protein YjcZ
- BG616_06005 (OEI73771.1): sporulation protein
- BG616_06010 (OEI73772.1): ATP-dependent DNA helicase Rep
- BG616_06015 (OEI73773.1): hypothetical protein
- BG616_06020 (OEI73774.1): GNAT family N-acetyltransferase
- BG616_06025 (OEI73775.1): hypothetical protein
- BG616_06030 (OEI73776.1): hypothetical protein. predicted role: biosynthetic, additional
- BG616_06035 (OEI76608.1): cystathionine gamma-synthase. predicted role: biosynthetic, additional; domains DegT_DnrJ_EryC1, Aminotran_1_2
- BG616_06040 (OEI73777.1): cystathionine gamma-synthase. predicted role: biosynthetic, additional; domain order Aminotran_5
- BG616_06045 (OEI73778.1): alanine acetyltransferase. predicted role: biosynthetic, additional
- BG616_06050 (OEI73779.1): hypothetical protein
- BG616_06060 (OEI73780.1): hypothetical protein
- BG616_06065 (OEI73781.1): hypothetical protein
- BG616_06070 (OEI73782.1): hypothetical protein
- BG616_06075 (OEI73783.1): hypothetical protein
- BG616_06080: aspartate phosphatase
- BG616_06085 (OEI73784.1): hypothetical protein
- BG616_06090 (OEI73785.1): hypothetical protein
- BG616_06095 (OEI73786.1): PTS sugar transporter subunit IIA
- BG616_06100 (OEI73787.1): PTS mannose transporter subunit IIABC
- BG616_06105 (OEI73788.1): mannose-6-phosphate isomerase
- BG616_06110 (OEI73789.1): hypothetical protein
- BG616_06115 (OEI73790.1): GNAT family N-acetyltransferase. predicted role: biosynthetic, additional
- BG616_06120 (OEI73791.1): hypothetical protein
- BG616_06125 (OEI73792.1): aminoacyl-tRNA deacylase
- BG616_06130 (OEI76609.1): hypothetical protein
- BG616_06135 (OEI73793.1): hypothetical protein
- BG616_06140 (OEI73794.1): hypothetical protein
- BG616_06145 (OEI73795.1): protoheme IX farnesyltransferase
- BG616_06150 (OEI73796.1): spore coat protein
- BG616_06155 (OEI73797.1): hypothetical protein. predicted role: biosynthetic, additional
- BG616_06160 (OEI73798.1): hypothetical protein
- BG616_06165 (OEI73799.1): putative motility protein
- BG616_06170 (OEI73800.1): hypothetical protein
- BG616_06175 (OEI73801.1): hypothetical protein
- BG616_06180 (OEI73802.1): hypothetical protein
- BG616_06185 (OEI73803.1): hypothetical protein
- BG616_06190 (OEI73804.1): formate dehydrogenase subunit alpha. predicted role: biosynthetic, additional; domains Fer2_4
- BG616_06195 (OEI73805.1): hypothetical protein
- BG616_06200 (OEI73806.1): hypothetical protein
- BG616_06205 (OEI73807.1): ADP-ribose pyrophosphatase
- BG616_06210 (OEI73808.1): hypothetical protein
- BG616_06215 (OEI73809.1): cytochrome P450. predicted role: biosynthetic, additional; domains p450
- BG616_06220 (OEI73810.1): UDP-glucosyltransferase. predicted role: biosynthetic, additional; domains MGT
- BG616_06225 (OEI73811.1): hypothetical protein